MNXR202943: 3-carboxymethyl-3-hydroxy-acyl-[ACP] dehydratase

Reaction: a 4-carboxy-3-alkylbut-(2E)-enoyl-[ACP] + H2O = a 3-carboxymethyl-3-hydroxyacyl-[ACP]
Not balanced or not checked.
Compounds:
- a 4-carboxy-3-alkylbut-(2E)-enoyl-[ACP] (MNXM1563454; rheaG:19171)
- H2O (WATER; mnx:WATER), H2O, charge 0, SMILES [H]O[H]
- a 3-carboxymethyl-3-hydroxyacyl-[ACP] (MNXM1563456; rheaG:19173)
EC numbers: 4.2.1.181 (3-carboxymethyl-3-hydroxy-acyl-[ACP] dehydratase)

The same reaction in each source database:
- Rhea 78995: a 3-carboxymethyl-3-hydroxyacyl-[ACP] = a 4-carboxy-3-alkylbut-(2E)-enoyl-[ACP] + H2O
